A lipid-related gene of Mus musculus (LIPID MAPS Proteome Database).

Induction: Up-regulated by cAMP in macrophages. {ECO:0000269 PubMed:11004510}.
Similarity: Belongs to the major facilitator superfamily. Organophosphate:Pi antiporter (OPA) (TC 2.A.1.4) family. {ECO:0000305}.
Subcellular Location: Membrane {ECO:0000305}; Multi-pass membrane protein {ECO:0000305}.
Tissue Specificity: Highly expressed in bone marrow derived macrophages, and weakly in spleen. {ECO:0000269 PubMed:11004510}.
GO function: glycerol-3-phosphate transmembrane transporter activity (ISA)
GO process: carbohydrate transport (IEA); glycerol-3-phosphate metabolic process (ISA); glycerol-3-phosphate transport (ISA); glycerophosphate shuttle (ISA)
GO component: extracellular vesicular exosome (IEA); integral component of membrane (IEA)
Domains: Major facilitator superfamily; Major facilitator superfamily domain; Sugar phosphate transporter

The entry described above is Slc37a2, solute carrier family 37 (glycerol-3-phosphate transporter), member 2 (Mus musculus).